Reaction: Fe3+ + Cyanide + Heme + Tryptophan 2,3-dioxygenase <-> Enzyme-ferric Fe(III) heme-Cyanide complex (SABIO-RK)

Homo sapiens: tryptophan 2,3-dioxygenase (EC 1.13.11.11), TDO2 (P48775). Source: A kinetic, spectroscopic, and redox study of human tryptophan 2,3-dioxygenase (PMID 18370401).
  Cyanide + Fe3+ + Tryptophan 2,3-dioxygenase + Heme => Enzyme-ferric Fe(III) heme-Cyanide complex; tissue liver